1-O-hexadecylglycerol + (9Z)-octadecenoyl-CoA = 1-O-hexadecyl-3-(9Z)-octadecenoylglycerol + CoA
Rhea reaction RHEA:77575

Left side:
- 1-O-hexadecylglycerol [1-O-palmitylglycerol]: CHEBI:76061; formula C19H40O3, charge 0; SMILES CCCCCCCCCCCCCCCCOCC(O)CO
- (9Z)-octadecenoyl-CoA [oleoyl-CoA(4−)]: CHEBI:57387; formula C39H64N7O17P3S, charge -4; SMILES CCCCCCCC/C=C\CCCCCCCC(=O)SCCNC(=O)CCNC(=O)[C@H](O)C(C)(C)COP(=O)([O-])OP(=O)([O-])OC[C@H]1O[C@@H](n2cnc3c(N)ncnc32)[C@H](O)[C@@H]1OP(=O)([O-])[O-]
Right side:
- 1-O-hexadecyl-3-(9Z)-octadecenoylglycerol [1-O-palmityl-3-oleoylglycerol]: CHEBI:76062; formula C37H72O4, charge 0; SMILES CCCCCCCC/C=C\CCCCCCCC(=O)OCC(O)COCCCCCCCCCCCCCCCC
- CoA [coenzyme A(4−)]: CHEBI:57287; formula C21H32N7O16P3S, charge -4; SMILES CC(C)(COP(=O)([O-])OP(=O)([O-])OC[C@H]1O[C@@H](n2cnc3c(N)ncnc32)[C@H](O)[C@@H]1OP(=O)([O-])[O-])[C@@H](O)C(=O)NCCC(=O)NCCS
Reaction SMILES (left to right): CCCCCCCCCCCCCCCCOCC(O)CO.CCCCCCCC/C=C\CCCCCCCC(=O)SCCNC(=O)CCNC(=O)[C@H](O)C(C)(C)COP(=O)([O-])OP(=O)([O-])OC[C@H]1O[C@@H](N2C=NC3=C2N=CN=C3N)[C@H](O)[C@@H]1OP(=O)([O-])[O-]>>CCCCCCCC/C=C\CCCCCCCC(=O)OCC(O)COCCCCCCCCCCCCCCCC.CC(C)(COP(=O)([O-])OP(=O)([O-])OC[C@H]1O[C@@H](N2C=NC3=C2N=CN=C3N)[C@H](O)[C@@H]1OP(=O)([O-])[O-])[C@@H](O)C(=O)NCCC(=O)NCCS
Status: approved, chemically balanced.
Specific form of: 1-O-alkylglycerol + an acyl-CoA = 1-O-alkyl-3-acylglycerol + CoA (RHEA:77627)

Enzymes curated in Swiss-Prot (2 proteins, 2 organisms):
- Mus musculus (Mouse): Mogat2, 2-acylglycerol O-acyltransferase 2 (Q80W94; physiological direction left-to-right; experimental; PMID:12730219)
- Homo sapiens (Human): MOGAT2, 2-acylglycerol O-acyltransferase 2 (Q3SYC2; physiological direction left-to-right; by similarity)

Literature: PMID:12730219
